Organism: Erythrocebus patas (Red guenon) (Cercopithecus patas)

Member: Tafazzin, gene TAZ, UniProt Q6IV76, EC 2.3.1.-
  a 1-acyl-sn-glycero-3-phosphate + a 1,2-diacyl-sn-glycero-3-phospho-(1'-sn-glycerol) <=> 1-acyl-sn-glycero-3-phospho-(1'-sn-glycerol) + a 1,2-diacyl-sn-glycero-3-phosphate [RHEA:67748]
  1-hexadecanoyl-2-(9Z,12Z-octadecadienoyl)-sn-glycero-3-phospho-(1'-sn-glycerol) + 1-(9Z-octadecenoyl)-sn-glycero-3-phosphate <=> 1-(9Z)-octadecenoyl-2-(9Z,12Z)-octadecadienoyl-sn-glycero-3-phosphate + 1-hexadecanoyl-sn-glycero-3-phospho-(1'-sn-glycerol) [RHEA:67752]
  1'-[1,2-diacyl-sn-glycero-3-phospho],3'-[1-acyl-sn-glycero-3-phospho]-glycerol + a 1,2-diacyl-sn-glycero-3-phosphocholine <=> a cardiolipin + a 1-acyl-sn-glycero-3-phosphocholine [RHEA:33731]
  1-hexadecanoyl-2-(9Z,12Z-octadecadienoyl)-sn-glycero-3-phosphocholine + 1-hexadecanoyl-sn-glycero-3-phosphocholine <=> 2-(9Z,12Z-octadecadienoyl)-sn-glycero-3-phosphocholine + 1,2-dihexadecanoyl-sn-glycero-3-phosphocholine [RHEA:68988]
  1,2-di-(9Z-octadecenoyl)-sn-glycero-3-phosphocholine + 1-hexadecanoyl-sn-glycero-3-phosphocholine <=> 1-hexadecanoyl-2-(9Z-octadecenoyl)-sn-glycero-3-phosphocholine + 1-(9Z-octadecenoyl)-sn-glycero-3-phosphocholine [RHEA:43816]
  Location: Mitochondrion outer membrane; Peripheral membrane protein; Intermembrane side. Mitochondrion inner membrane; Peripheral membrane protein; Intermembrane side
  Function: Acyltransferase required to remodel newly synthesized phospholipid cardiolipin (1',3'-bis-[1,2-diacyl-sn-glycero-3-phospho]-glycerol or CL), a key component of the mitochondrial inner membrane, with tissue specific acyl chains necessary for adequate mitochondrial function (By similarity). Its role in cellular physiology is to improve mitochondrial performance (By similarity). CL is critical for the coassembly of lipids and proteins in mitochondrial membranes, for instance, remodeling of the acyl groups of CL in the mitochondrial inner membrane affects the assembly and stability of respiratory chain complex IV and its supercomplex forms (By similarity). Catalyzes the transacylation between phospholipids and lysophospholipids, with the highest rate being between phosphatidylcholine (1,2-diacyl-sn-glycero-3-phosphocholine or PC) and CL. Catalyzes both 1-acyl-sn-glycero-3-phosphocholine (lysophosphatidylcholine or LPC) reacylation and PC-CL transacylation, that means, it exchanges acyl groups between CL and PC by a combination of forward and reverse transacylations. Also catalyzes transacylations between other phospholipids such as phosphatidylethanolamine (1,2-diacyl-sn-glycero-3-phosphoethanolamine or PE) and CL, between PC and PE, and between PC and phosphatidate (1,2-diacyl-sn-glycero-3-phosphate or PA), although at lower rate. Not regiospecific, it transfers acyl groups into any of the sn-1 and sn-2 positions of the monolysocardiolipin (MLCL), which is an important prerequisite for uniformity and symmetry in CL acyl distribution. Cannot transacylate dilysocardiolipin (DLCL), thus, the role of MLCL is limited to that of an acyl acceptor. CoA-independent, it can reshuffle molecular species within a single phospholipid class. Redistributes fatty acids between MLCL, CL, and other lipids, which prolongs the half-life of CL. Its action is completely reversible, which allows for cyclic changes, such as fission and fusion or bending and flattening of the membrane. Hence, by contributing to the flexibility of the lipid composition, it plays an important role in the dynamics of mitochondria membranes. Essential for the final stage of spermatogenesis, spermatid individualization (By similarity). Required for the initiation of mitophagy (By similarity). Required to ensure progression of spermatocytes through meiosis (By similarity).
  Evidence for the pathway: by similarity

Pathway: Phospholipid metabolism in Erythrocebus patas (Red guenon) (Cercopithecus patas).
